beclomethasone 17-monopropionate
Ovis aries, Comparative Toxicogenomics Database, MeSH C065857

Beclomethasone 17-monopropionate binds to protein:
- PGR (PMID 16507850)
